Organism: Homo sapiens

Complexes listed under this subunit:
[this subunit] x2 [PDB; PDB:3q19, PDB:3q18]

Subunit: GSTO2